Signaling by MET

Organism: Homo sapiens
Source: Reactome R-HSA-6806834

MET is a receptor tyrosine kinase (RTK) (Cooper et al. 1984, Park et al. 1984) activated by binding to its ligand, Hepatocyte growth factor/Scatter factor (HGF/SF) (Bottaro et al. 1991, Naldini et al. 1991). Similar to other related RTKs, such as EGFR, ligand binding induces MET dimerization and trans-autophosphorylation, resulting in the active MET receptor complex (Ferracini et al. 1991, Longati et al. 1994, Rodrigues and Park 1994, Kirchhofer et al. 2004, Stamos et al. 2004, Hays and Watowich 2004). Phosphorylated tyrosines in the cytoplasmic tail of MET serve as docking sites for binding of adapter proteins, such as GRB2, SHC1 and GAB1, which trigger signal transduction cascades that activate PI3K/AKT, RAS, STAT3, PTK2, RAC1 and RAP1 signaling (Ponzetto et al. 1994, Pelicci et al. 1995, Weidner et al. 1995, Besser et al. 1997, Shen and Novak 1997, Beviglia and Kramer 1999, Rodrigues et al. 2000, Sakkab et al. 2000, Schaeper et al. 2000, Lamorte et al. 2002, Wang et al. 2002, Chen and Chen 2006, Palamidessi et al. 2008, Chen et al. 2011, Murray et al. 2014).
Activation of PLC gamma 1 (PLCG1) signaling by MET remains unclear. It has been reported that PLCG1 can bind to MET directly (Ponzetto et al. 1994) or be recruited by phosphorylated GAB1 (Gual et al. 2000). Tyrosine residue Y307 of GAB1 that serves as docking sites for PLCG1 may be phosphorylated either by activated MET (Watanabe et al. 2006) or SRC (Chan et al. 2010). Another PCLG1 docking site on GAB1, tyrosine residue Y373, was reported as the SRC target, while the kinase for the main PLCG1 docking site, Y407 of GAB1, is not known (Chan et al. 2010).
Signaling by MET promotes cell growth, cell survival and motility, which are essential for embryonic development (Weidner et al. 1993, Schmidt et al. 1995, Uehara et al. 1995, Bladt et al. 1995, Maina et al. 1997, Maina et al. 2001, Helmbacher et al. 2003) and tissue regeneration (Huh et al. 2004, Borowiak et al. 2004, Liu 2004, Chmielowiec et al. 2007). MET signaling is frequently aberrantly activated in cancer, through MET overexpression or activating MET mutations (Schmidt et al. 1997, Pennacchietti et al. 2003, Smolen et al. 2006, Bertotti et al. 2009).
Considerable progress has recently been made in the development of HGF-MET inhibitors in cancer therapy. These include inhibitors of HGF activators, HGF inhibitors and MET antagonists, which are protein therapeutics that act outside the cell. Kinase inhibitors function inside the cell and have constituted the largest effort towards MET-based therapeutics (Gherardi et al. 2012).
Pathogenic bacteria of the species Listeria monocytogenes, exploit MET receptor as an entryway to host cells (Shen et al. 2000, Veiga and Cossart 2005, Neimann et al. 2007).
For review of MET signaling, please refer to Birchmeier et al. 2003, Trusolino et al. 2010, Gherardi et al. 2012, Petrini 2015.
PMID: 10521801, 18614017, 7651534, 15249655, 9038378, 10734310, 19881549, 9407027, 7731718, 24518591, 1827664, 10753869, 20802513, 15218027, 7854452, 17662939, 21102609, 8384622, 14685170, 10871282, 9140397, 11430831, 12147692, 17403932, 25992381, 2423252, 12948444, 12006644, 11081636, 16782899, 22270953, 7513258, 1655790, 15301554, 19996456, 10648629, 15167892, 12726861, 8208547, 15070743, 1846706, 9070211, 15180923, 7708691, 16461907, 6590967, 8302603, 7854453, 16113677

Part of: Signaling by Receptor Tyrosine Kinases
Child pathways:
- MET activates RAS signaling
- Negative regulation of MET activity
- MET activates PTPN11
- MET Receptor Activation
- MET receptor recycling
- MET activates PI3K/AKT signaling
- MET promotes cell motility
- MET activates STAT3

Members (sub-pathways included) (71): 7748, 8966, ARF6, C113802, C119619, CBL, CRK, CRKL, DOCK7, EPS15, GAB1, GGA3, GRB2, HGF, HGFAC, HGS, HPN, HRAS, ITGA2, ITGA3, ITGB1, KRAS, LAMA1, LAMA2, LAMA3, LAMA4, LAMA5, LAMB1, LAMB2, LAMB3, LAMC1, LAMC2, LAMC3, LRIG1, MET, MUC20, NRAS, PIK3CA, PIK3R1, PTK2, PTPN1, PTPN11, PTPN2, PTPRJ, RAB4A, RAB4B, RAC1, RANBP10, RANBP9, RAP1A, RAP1B, RAPGEF1, RPS27A, SH3GL1, SH3GL2, SH3GL3, SH3KBP1, SHC1, SOS1, SPINT1, SPINT2, SRC, STAM, STAM2, STAT3, TNS3, TNS4, UBA52, UBB, UBC, USP8